tetrabromobisphenol A
Oryctolagus cuniculus, Comparative Toxicogenomics Database, MeSH C020806

Tetrabromobisphenol A results in decreased activity of protein:
- ATP2A1 (PMID 17784851)

Tetrabromobisphenol A results in increased activity of protein:
- ATP2A1 (PMID 28143888)

Interactions in context:
- tetrabromobisphenol A inhibits the reaction [Isradipine binds to CACNA1S protein] (PMID 28143888)
- tetrabromobisphenol A promotes the reaction [Ryanodine binds to RYR1 protein] (PMID 28143888)
- Triclosan inhibits the reaction [tetrabromobisphenol A promotes the reaction [Ryanodine binds to RYR1 protein]] (PMID 28143888)

Effects on cell and tissue processes:
- Ruthenium Red inhibits the reaction [tetrabromobisphenol A results in increased calcium ion export], in Muscle, Skeletal, Microsomes (PMID 28143888)
- tetrabromobisphenol A results in increased calcium ion export, in Muscle, Skeletal, Microsomes (PMID 28143888)
